Butanoate metabolism and Synthesis and degradation of ketone bodies and Terpenoid backbone biosynthesis and Valine, leucine and isoleucine degradation in Kluyveromyces lactis NRRL Y-1140
Subsystem of OptFlux repository model iOD907, a genome-scale metabolic model of Kluyveromyces lactis NRRL Y-1140. It holds 1 reaction and 1 gene.

- C00001 H2O + C00332 Acetoacetyl-CoA + C00024 Acetyl-CoA => C00356 (S)-3-Hydroxy-3-methylglutaryl-CoA + C00010 CoA in the cytoplasmic. R01978 C3 (Acetyl-CoA+H2O+Acetoacetyl-CoA=>(S)-3-Hydroxy-3-methylglutaryl-CoA+CoA) (EC 2.3.3.10), encoded by ERG13_KLULA_KLLA0D10505g.